MNXR150791: 11-oxo-beta-amyrin,[reduced NADPH---hemoprotein reductase]:oxygen oxidoreductase (30-hydroxylating)

Reaction: glycyrrhetinate + 3 [Oxidized NADPH---hemoprotein reductase] + 4 H2O = 11-oxo-beta-amyrin + 3 [Reduced NADPH---hemoprotein reductase] + 3 O2
Not balanced or not checked.
EC numbers: 1.14.14.115 (11-oxo-beta-amyrin 30-oxidase)

The same reaction in each source database:
- KEGG R10316 (11-oxo-beta-amyrin,[reduced NADPH---hemoprotein reductase]:oxygen oxidoreductase (30-hydroxylating)): 11-Oxo-beta-amyrin + 3 Oxygen + 3 [Reduced NADPH---hemoprotein reductase] <=> Glycyrrhetinate + 3 [Oxidized NADPH---hemoprotein reductase] + 4 H2O
